NRSN1 (Homo sapiens): relations recorded in Comparative Toxicogenomics Database
Pathway Commons computed the links between genes from records about chemicals. Many just mean that two genes share a chemical or a treatment in the cited papers.

NRSN1 is affected by 2-methylcholine [PMID 21179406]; CGP 52608 [PMID 28238834]; S-(1,2-dichlorovinyl)-L-cysteine [PMID 35811015]; all-trans-retinoic acid [PMID 23724009]; aristolochic acid A [PMID 33212167]; benzo[a]pyrene [PMID 27901495]; ethylparaben [PMID 37690743]; lipopolysaccharide [PMID 35811015]; methylmercury chloride [PMID 23103053, 28001369]; paracetamol [PMID 22230336]; triclosan [PMID 30510588].
NRSN1 is in a complex with RORA.